MNXR182518: 3.6.3.1-RXN.ce.maizeexp.SOLANESYL-PYROPHOSPHATE_SOLANESYL-PYROPHOSPHATE

Reaction: H(+) (MNXM1) [side 1] + ADP (MNXM40333) [side 1] + all-trans-nonaprenyl diphosphate (MNXM741170) [side 2] + phosphate (MNXM9) [side 1] = ATP (MNXM3) [side 1] + all-trans-nonaprenyl diphosphate (MNXM741170) [side 1] + H2O (WATER) [side 1]
Mass and charge balanced. Transport between compartments.
EC numbers: 3.6.3.1 (Transferred entry: 7.6.2.1)

The same reaction in each source database:
- ModelSEED rxn37990 (3.6.3.1-RXN.ce.maizeexp.SOLANESYL-PYROPHOSPHATE_SOLANESYL-PYROPHOSPHATE): H2O [inside] + ATP [inside] + Solanesyl diphosphate [inside] = ADP [inside] + Phosphate [inside] + H+ [inside] + Solanesyl diphosphate [outside]
